Caption: Simplified representation of the SG pathway. The largest arrows show the primary route of synthesis for the predominant SGs stevioside and Reb A. Steps of the pathway catalyzed by a UGT for which experimental evidence has been published are indicated by solid arrows. Steps of the pathway predicted to occur, but not experimentally demonstrated to be catalyzed by a specific UGT are indicated with dashed arrows. The UGT enzyme responsible, or proposed to be responsible, for a given reaction is indicated on the left of the arrow; steps where a non-glucose sugar is added are represented in blue type. The 76G1 enzyme that is the subject of this report is shown in red type, and steps shown to be associated with 76G1 herein (by in vitro and/or in vivo evidence) are indicated with red arrows.
Paper: An Efficient Stevia rebaudiana Transformation System and In vitro Enzyme Assays Reveal Novel Insights into UGT76G1 Function. Qian Wu, et al. Sci Rep. 2020;10:3773. PMC7048785, F1
Pathway figure: Simplified representation of the SG pathway
